Category: Muscles
Organism: Homo sapiens
Source: UniProt tissue, tissue

Members (5):
1. ANK3, CEP55, CPQ, DTX1, DUX4L9